RPS27A: pathway-derived functional interactions
Reactome functional interaction network. Organism: Homo sapiens.

- RPS27A acts on [catalysis, inhibition, same complex, shared input] RBCK1, RBX1, RIPK1.
- RPS27A acts on [catalysis, same complex, shared input] EEF1A1, EIF2S1, EIF2S2, EIF2S3.
- RPS27A acts on [catalysis, shared input] UBA7.
- RPS27A acts on [catalysis] VPS33B.
- RPS27A acts on and is acted on by [activation, catalysis, same complex, shared input] NEDD4L, PCNA, POLD1, POLD2, POLD3, POLD4, RFC1, RFC2, RFC3, RFC4, RFC5, RPA1, RPA2, RPA3.
- RPS27A acts on and is acted on by [catalysis, same complex, shared input] BCL10, BTRC, CCNF, CUL1, DERL1, DTX3L, FAU, FBXL12, FBXL13, FBXL14, FBXL15, FBXL16, FBXL18, FBXL19, FBXL20, FBXL21P, FBXL22, FBXL3, FBXL4, FBXL5, FBXL7, FBXL8, FBXO10, FBXO11, FBXO15, FBXO17, FBXO2, FBXO21, FBXO22, FBXO27, FBXO30, FBXO31, FBXO32, FBXO4, FBXO40, FBXO41, FBXO44, FBXO6, FBXO7, FBXO9, FBXW10, FBXW11, FBXW12, FBXW2, FBXW4, FBXW5, FBXW7, FBXW8, FBXW9, HECTD2, HERC5, HERC6, HLA-A, HLTF, HUWE1, LMO7, LONRF1, MIB2, MYLIP, PRKDC, RAD18, RBBP6, RLIM, RNF114, RNF115, RNF144A, RNF144B, RNF152, RNF181, RNF19A, RNF19B, RNF213, RNF217, RPL10, RPL10A, RPL11, RPL12, RPL13, RPL13A, RPL14, RPL15, RPL17, RPL18, RPL18A, RPL19, RPL21, RPL22, RPL23, RPL23A, RPL24, RPL26, RPL27, RPL27A, RPL28, RPL29, RPL3, RPL30, RPL31, RPL32, RPL34, RPL35, RPL35A, RPL36, RPL36A, RPL37, RPL37A, RPL38, RPL39, RPL4, RPL41, RPL5, RPL6, RPL7, RPL7A, RPL8, RPL9, RPLP0, RPLP1, RPLP2, RPS10, RPS11, RPS12, RPS13, RPS14, RPS15, RPS15A, RPS16, RPS17, RPS18, RPS19, RPS2, RPS20, RPS21, RPS23, RPS24, RPS25, RPS26, RPS27, RPS28, RPS29, RPS3, RPS3A, RPS4X, RPS4Y1, RPS5, RPS6, RPS7, RPS8, RPS9, RPSA.
- RPS27A acts on and is acted on by [catalysis, same complex, shared input] RRAGA, SELENOS, SHPRH, SIAH1, SIAH2, SKP1, SKP2, SMURF2, SPSB1, TMEM129, TRIM21, TRIM36, TRIM69, TRIP12, UBA1, UBA52, UBA6, UBB, UBC, UBE2A, UBE2B, UBE2D1, UBE2D2, UBE2D3, UBE2E1, UBE2J2, UBE2L3, UBE2N, UBE2V2, UBR2, UNKL, VCP, WSB1, ZNRF1, ZNRF2.
- RPS27A acts on and is acted on by [catalysis, shared input] CD14, LY96, TICAM1, TICAM2, TLR3, TLR4.
- RPS27A acts on and is inhibited (-) by [catalysis, inhibition, same complex, shared input] ISG15.
- RPS27A inhibits (-) [inhibition] IFNA1, IFNA10, IFNA14, IFNA16, IFNA17, IFNA2, IFNA21, IFNA4, IFNA5, IFNA6, IFNA7, IFNA8, IFNAR1, IFNAR2, IFNB1.
- RPS27A inhibits (-) and is acted on by [catalysis, inhibition, shared input] JAK1, TYK2.
- RPS27A is acted on by [activation, catalysis, same complex, shared input] MVB12A, MVB12B, TSG101, UBAP1, VPS28, VPS37A, VPS37B, VPS37C, VPS37D.
- RPS27A is acted on by [activation, catalysis] CHMP5, VPS4A, VPS4B, VTA1.
- RPS27A is acted on by [activation, same complex, shared input] CHMP2A, CHMP2B, CHMP3, CHMP4A, CHMP4B, CHMP4C, CHMP6, CHMP7, CSNK1D, CSNK1E.
- RPS27A is acted on by [activation, shared input] EIF5.
- RPS27A is acted on by [activation] BUD23, DNAJC3, ELL, GRSF1, NR1H2, NR1H3, PDCD6IP, WNK1, WNK2, WNK3, WNK4.
- RPS27A is acted on by [catalysis, same complex, shared input] ANAPC1, ANAPC10, ANAPC11, ANAPC15, ANAPC16, ANAPC2, ANAPC4, ANAPC5, ANAPC7, APOBEC3G, AREG, ARHGEF7, AURKA, AURKB, AXIN1, BORA, BTC, BUB1B, BUB3, CBLL1, CCNB1, CCNE1, CCNE2, CCNH, CD4, CDC16, CDC20, CDC23, CDC26, CDC27, CDC42, CDH1, CDK1, CDK2, CDK7, CDKN1A, CDKN1B, CENPS, CENPX, CETN2, CFTR, CKS1B, COP1, CTNNB1, CUL4A, CUL4B, CUL5, DDB1, DDB2, DTX1, EGLN1, EGLN3, EHMT1, EHMT2, EPAS1, EPGN, EPN1, EPS15, ERBB2, ERBB3, ERBB4, ERCC2, ERCC3, ERCC6, ERCC8, EREG, ERLEC1, ERLIN1, ERLIN2, FAAP100, FAAP20, FAAP24, FANCA, FANCB, FANCC, FANCD2, FANCE, FANCF, FANCG, FANCI, FANCL, FANCM, FBXO5, FGF1, FGF10, FGF16, FGF17, FGF18, FGF19, FGF2, FGF20, FGF22, FGF23, FGF3, FGF4, FGF5, FGF6, FGF7, FGF8, FGF9, FGFR1, FGFR2, FGFR3, FGFR4, FRS2, FZR1, GRB2, GTF2H1, GTF2H2, GTF2H3, GTF2H4, GTF2H5, HBEGF, HGS, HIF1A, HIF3A, ITCH, KL, KLB, LIMD1, MAD2L1, MET, MNAT1, NEDD4, NEK2, NFKB1, NOB1, NOTCH1, NRG1, NRG2, NUMB, OS9, PARD6A, PLK1, POLH, POLR2A, POLR2B, POLR2C, POLR2D, POLR2E, POLR2F, POLR2G, POLR2H, POLR2I, POLR2J, POLR2K, POLR2L, PRKN, PTPN11, PTTG1.
- RPS27A is acted on by [catalysis, same complex, shared input] RAD23B, RBL2, RIPK3, RNF185, RNF41, RNF5, SECISBP2, SEL1L, SH3GL2, SH3KBP1, SKI, SKIL, SMAD2, SMAD3, SMAD4, SMAD7, SMURF1, SPRY1, SPRY2, SQSTM1, STAM, STAM2, STUB1, TGFA, TGFB1, TGFBR1, TGFBR2, TP53, UBE2C, UBE2S, UBE2T, UBE2V1, USP7, USP9X, WWP1, XPC.
- RPS27A is acted on by [catalysis, same complex] UCHL3.
- RPS27A is acted on by [catalysis, shared input] ALPK1, ATM, AXIN2, BACH1, BRAP, BRCA1, CRY1, CRY2, CSF1, CSF1R, CSF3, CSF3R, DERL2, DTL, DTX4, DVL1, DVL2, DVL3, EPS15L1, FBXL17, FLT3, FLT3LG, FYN, FZD4, GLI1, GLI2, GLI3, H2AX, H3-4, H4C1, HCK, HECW1, HERC2, HGF, HIVEP3, HRAS, IL34, IRAK1, IRAK2, IRF3, JAK2, KAT5, KDM4A, KDM4B, KLHL12, KRAS, LGR4, LGR5, LGR6, LRP6, LYN, MAP3K14, MAP3K8, MDC1, MFN2, MRE11, NBN, NCOR1, NCOR2, NFKB2, NLRP4, NOTCH3, NRAS, NSD2, PER1, PER2, PIAS4, PTCH1, PTEN, RAD50, RB1, RELB, RNF111, RNF146, RNF168, RNF43, RNF7, RNF8, ROBO3, RSPO1, RSPO2, RSPO3, RSPO4, RUNX2, RUNX3, SESN1, SESN2, SHH, SOCS1, SOCS3, SPOP, SRC, STING1, SYK, SYVN1, TBK1, TIFA, TLE1, TLE2, TLE3, TLE4, TNIP2, TNKS, TNKS2, TOMM20, TRAF3, TRAF6, TRIM27, TRIM32, TRIM33, TRIM56, WNT3A, WWP2, XIAP, YES1, ZBP1, ZNRF3, ZSWIM8.
- RPS27A is acted on by [catalysis] ADAM10, ADRM1, AMFR, ARMC8, ENGASE, GID4, GID8, KBTBD7, LIG1, LIG3, MAEA, MAP3K7, MARCHF6, MIB1, MKLN1, MKRN1, MUL1, NEDD8, NGLY1, NHLRC1, OTUD7A, PSMA1, PSMA2, PSMA3, PSMA4, PSMA5, PSMA6, PSMA7, PSMB1, PSMB2, PSMB3, PSMB4, PSMB5, PSMB6, PSMB7, PSMC1, PSMC2, PSMC3, PSMC4, PSMC5, PSMC6, PSMD1, PSMD11, PSMD12, PSMD13, PSMD14, PSMD2, PSMD3, PSMD6, PSMD7, PSMD8, RAF1, RANBP9, RFFL, RMND5A, RMND5B, RNF103, RNF139, RNF34, RNF4, SEC11A, SEC11C, SEM1, SGK1, SGK2, SGK3, SPCS1, SPCS2, SPCS3, TAB1, TAB2, TAB3, TRIM13, TSC22D3, UBXN1, USP45, WDR26, XRCC1.
- RPS27A is functionally linked, without direction, to [catalysis, inhibition, same complex, shared input] BIRC2, BIRC3, CBL, CCDC22, CDC37, COMMD1, CUL2, CYLD, EGF, EGFR, ELOB, ELOC, HSP90AA1, RNF31, SHARPIN, TNF, TNFRSF1A, TRADD, TRAF2, USP1, VHL, WDR48.
- RPS27A is functionally linked, without direction, to [catalysis, inhibition, shared input] BARD1, CHUK, CUL3, KEAP1, MDM2, MDM4, NFE2L2, RCHY1, SPATA2.
- RPS27A is functionally linked, without direction, to [catalysis, inhibition] CUL9.
- RPS27A is functionally linked, without direction, to [same complex, same reaction, shared input] STAT2.
- RPS27A is functionally linked, without direction, to [same complex, same reaction] HLA-B.
- RPS27A is functionally linked, without direction, to [same complex, shared input] AAK1, ACTR2, ACTR3, AMER1, AMPH, AP2A1, AP2A2, AP2B1, AP2M1, AP2S1, APC, AQR, ARHGEF18, ARL13B, ARPC1A, ARPC2, ARPC3, ARPC4, ARPC5, ARRB1, ARRB2, BIN1, CASC3, CCND1, CDC25A, CDC34, CDC6, CDC73, CETN1, CFLAR, CGN, CHD1L, CLTA, CLTB, CLTC, CLTCL1, CSNK1A1, CTR9, CTTN, DCLRE1A, DDOST, DLL1, DLL4, DNAJC6, DNM2, DYNC1H1, DYNC1I1, DYNC1I2, DYNC1LI1, DYNC1LI2, DYNLL1, DYNLL2, EEFSEC, EIF1AX, EIF3A, EIF3B, EIF3C, EIF3D, EIF3E, EIF3F, EIF3G, EIF3H, EIF3I, EIF3J, EIF3K, EIF3L, EIF3M, EIF4A1, EIF4A2, EIF4A3, EIF4B, EIF4E, EIF4G1, EIF4H, EIF5B, EME1, EPN2, ERBIN, ERCC1, ERCC4, ERCC5, ETF1, F11R, FAN1, FCHO1, FCHO2, FNBP1, FNBP1L, GAK, GAPVD1, GSK3B, GSPT1, GSPT2, H2BC1, H2BC11, H2BC12, H2BC13, H2BC14, H2BC15, H2BC17, H2BC3, H2BC4, H2BC5, H2BC9, HDAC6, HIP1, HIP1R, HSF1, HSP90AB1, HSPA8, IFT88, IMPACT, ISY1, ITGB3BP, ITSN1, JAG1, JAG2, LAMP2, LEO1, MAD2L2, MAGOH, MAGOHB, MLKL, MUS81, NCBP1, NCBP2, NECAP1, NFKBIA, NOTCH2, NPLOC4, OCRL, PABPC1, PACSIN2, PAF1, PARD3, PARK7, PARP1, PCLAF, PCNT, PEX1, PEX10, PEX12, PEX13, PEX14, PEX2, PEX26, PEX5, PEX6, PEX7, PIK3C2A.
- RPS27A is functionally linked, without direction, to [same complex, shared input] POLI, POLK, POLN, PPIA, PPIE, PPP2CA, PPP2R1A, PPP2R2A, PRKCZ, PRPF19, RAB5A, RBM8A, RELA, REPS1, REV1, REV3L, RHOA, RNF20, RNF40, RNPS1, RPN1, RPN2, RTF1, SEC61B, SEC61G, SGIP1, SKIC8, SLX1A, SLX4, SMG1, SMG5, SMG6, SMG7, SMG8, SMG9, SNCA, SNF8, SNX9, SPRTN, SRP14, SRP19, SRP54, SRP68, SRP72, SRP9, SRPRA, SRPRB, SSR1, SSR2, SSR3, SSR4, SUMO1, SUMO2, SUMO3, SYNJ1, SYNJ2, TCEA1, TRAM1, TRIM25, TRIP10, UBE2E3, UBE2G1, UBE2G2, UBE2H, UBE2K, UBE2L6, UBE2Q2, UBE2R2, UBE2W, UBE2Z, UCHL5, UFD1, UPF1, UPF2, UPF3A, UPF3B, USP10, USP15, USP8, UVSSA, VPS25, VPS36, WAC, WASL, XAB2, XPA, ZFAND6, ZNF830.
- RPS27A is functionally linked, without direction, to [same complex] BYSL, EIF2AK4, GCN1, LTV1, PNO1, REPS2, RIOK1, RIOK2, RPP14, RPP21, RPP25, RPP30, RPP38, RPP40, TSR1, UBE2D4, UCHL1, USP5.
- RPS27A is functionally linked, without direction, to [same reaction] HSPA1B.
- RPS27A is functionally linked, without direction, to [shared input] ABRAXAS1, BABAM1, BABAM2, BIRC5, BRCC3, CDT1, DCP1A, DDX41, DYRK2, EEF2, EPM2A, GMNN, GYG1, GYG2, GYS1, GYS2, HNRNPD, HSPB1, IKBKE, IREB2, JMY, LDHA, LRIG1, MAPK6, NF1, NFKBIB, NFKBIE, NGF, NGFR, NLRC5, NOTCH4, ORC1, PAK2, PKM, PNRC2, PPP1R3C, PRICKLE1, REL, RIOK3, SCNN1A, SCNN1B, SCNN1D, SCNN1G, SPRED1, SUFU, TANK, TP53BP1, TP73, UBA3, UBE2M, UIMC1, VLDLR.
- RPS27A is inhibited by (-) [inhibition, shared input] IKBKB, IKBKG, UBXN7.
- RPS27A is inhibited by (-) [inhibition] BAP1, CCDC8, CDKN2A, CUL7, EP300, OBSL1, PTPRK, USP18.